# Transferred to 7.1.1.3
EC 1.10.3.10
Class: Oxidoreductases > Acting on diphenols and related substances as donors > With oxygen as acceptor

Comment
- Transferred entry: ubiquinol oxidase (H+-transporting). Now EC 7.1.1.3, ubiquinol oxidase (H+-transporting)

History
- EC 1.10.3.10 created 2011, modified 2014, deleted 2018
